molybdenum cofactor biosynthesis

Organism: Homo sapiens
Source: HumanCyc (Pathway Commons 12) PWY-6823

Steps in order:

Step 1: a small subunit of molybdopterin synthase + ATP → a carboxy-adenylated small subunit of molybdopterin synthase + diphosphate
ATP + a small subunit of molybdopterin synthase → a carboxy-adenylated small subunit of molybdopterin synthase + diphosphate
Location: cytosol
Catalysed by: MOCS3 adenylyltransferase/sulfurtransferase (EC 2.7.7.80)
Where:
  a small subunit of molybdopterin synthase: any of MOCS2
  a carboxy-adenylated small subunit of molybdopterin synthase: any of MOCS2
Followed by: step 3

Step 2: an L-cysteine desulfurase + L-cysteine → an [L-cysteine desulfurase]-S-sulfanyl-L-cysteine + L-alanine
an L-cysteine desulfurase (L-Cysteine-Desulfurases) + cys → ala + an [L-cysteine desulfurase]-S-sulfanyl-L-cysteine (L-Cysteine-Desulfurases)
Location: cytosol
Catalysed by: cysteine desulfurase, mitochondrial (NFS1) (EC 2.8.1.7)
References, PMID: 18650437
Followed by: step 3

Step 3: a carboxy-adenylated small subunit of molybdopterin synthase + an [L-cysteine desulfurase]-S-sulfanyl-L-cysteine → a thiocarboxylated small subunit of molybdopterin synthase + an L-cysteine desulfurase + AMP
a carboxy-adenylated small subunit of molybdopterin synthase + an [L-cysteine desulfurase]-S-sulfanyl-L-cysteine (L-Cysteine-Desulfurases) → an L-cysteine desulfurase (L-Cysteine-Desulfurases) + a thiocarboxylated small subunit of molybdopterin synthase + AMP
Location: cytosol
Catalysed by: MOCS3 adenylyltransferase/sulfurtransferase (EC 2.8.1.11)
Where:
  a thiocarboxylated small subunit of molybdopterin synthase: any of MOCS2
References, PMID: 15073332
Followed by: step 5

Step 4: GTP → cyclic pyranopterin monophosphate + diphosphate
GTP → diphosphate + cyclic pyranopterin monophosphate
Location: cytosol
EC 4.1.99.18
Where:
  cyclic pyranopterin monophosphate = precursor Z(1-)
Followed by: step 5

Step 5: cyclic pyranopterin monophosphate + 2 a thiocarboxylated small subunit of molybdopterin synthase + H2O → 2 a small subunit of molybdopterin synthase + molybdopterin
cyclic pyranopterin monophosphate + H2O + 2 a thiocarboxylated small subunit of molybdopterin synthase → molybdopterin + 2 a small subunit of molybdopterin synthase
Location: cytosol
Catalysed by: molybdopterin synthase (EC 2.8.1.12)
Where:
  molybdopterin synthase = complex of 2 MOCS2B, 2 MOCS2A
References, PMID: 12732628
Followed by: step 6

Step 6: ATP + molybdopterin + 2 H+ → adenylyl-molybdopterin + diphosphate
ATP + molybdopterin + 2 H+ → diphosphate + adenylyl-molybdopterin
Location: cytosol
Catalysed by: gephyrin (GPHN) [cytoskeleton] (EC 2.7.7.75)
References, PMID: 11095995
Followed by: step 7

Step 7: adenylyl-molybdopterin + molybdate → molybdenum cofactor + AMP + H2O
adenylyl-molybdopterin + molybdate → molybdenum cofactor + H2O + AMP
Location: cytosol
Catalysed by: gephyrin (GPHN) [cytoskeleton] (EC 2.10.1.1)
References, PMID: 11095995

Members (5): GPHN, L-Cysteine-Desulfurases, MOCS2, MOCS3, NFS1